Organism: Homo sapiens

Regulation collected from pathway and interaction resources:
- HSPG2 (Basement membrane-specific heparan sulfate proteoglycan core protein) acts on [this gene product] [CellTalkDB, Cellinker, Fantom5, HPRD, ICELLNET, Ramilowski2015, SPIKE, connectomeDB2020, iTALK; PMID 11956183, 16713569]
- FN1 (Fibronectin) acts on [this gene product] [CellTalkDB, Cellinker, Fantom5, HPRD, Ramilowski2015, connectomeDB2020, iTALK; PMID 11956183]
- NID1 (Nidogen-1) acts on [this gene product] [CellTalkDB, Fantom5, HPRD, Ramilowski2015, connectomeDB2020, iTALK; PMID 11956183]
- NID2 (Nidogen-2) acts on [this gene product] [CellTalkDB, Cellinker, Fantom5, HPRD, Ramilowski2015, connectomeDB2020, iTALK; PMID 11956183]
- AR (Androgen receptor) regulates transcription of [this gene product] [HTRIdb; PMID 20610535]
- FOXO1 (Forkhead box protein O1) represses transcription of [this gene product] [TFactS; PMID 16100571]
- FOXO3 (Forkhead box protein O3) represses transcription of [this gene product] [TFactS; PMID 16100571]

Intercellular roles and location: adhesion, cell surface, cell surface ligand, ecm, extracellular, intracellular, ligand, matrix adhesion, plasma membrane, transmembrane

Target: COL13A1
Identifier: Q5TAT6
Protein name: Collagen alpha-1(XIII) chain